Possible Homo sapiens genes, matched automatically to the figure's text: GRB2, FRS2, RHOA, CDC42

Caption: FGF-signaling promotes neurite outgrowth by small GTPase-dependent-, ERK- and Akt-pathways. Activation of the small GTPases Rac and Cdc42 and inhibition of the negative effector RhoA promotes outgrowth by posttranslational mechanisms. The ERK and Akt pathways, however, change transcriptional profiles towards an outgrowth promoting state. Both pathways functionally interact with RhoA-downstream-target Rho-kinase (ROCK) as a central node , . ROCK thereby is important for integration and processing signals of the two major pathways involved in neurite outgrowth. Interestingly, recent findings of our group suggest a role of SMN-Profilin2a interaction in ROCK-pathway dependent outgrowth. SMN-reduction thereby leads to changes in phosphorylation-dependent regulation of ROCK-downstream targets indicated by red arrows . Moreover, SMA-patient derived SMN-S230L-mutation does not interact with Prof2a and acts dominant negative on neurite outgrowth when overexpressed in vitro . In this study, FGFR-1 was found to be upregulated under SMN-knockdown and consistently Akt and ERK showed hyper-phosphorylations. Thereby a sequestration of ROCK via Prof2a binding might enhance ERK-hyper-phosphorylation in a FGFR dependent manner.
Paper: Analysis of the Fibroblast Growth Factor System Reveals Alterations in a Mouse Model of Spinal Muscular Atrophy. Niko Hensel, et al. PLoS One. 2012;7(2):e31202. PMC3278439, Figure 4
Pathway figure: Analysis of the Fibroblast Growth Factor System Reveals Alterations in a Mouse Model of Spinal Muscular Atrophy
